Reaction: (S)-3'-hydroxy-N-methylcoclaurine (MNXM1452) + [Oxidized NADPH---hemoprotein reductase] (MNXM729103) + H2O (WATER) = [Reduced NADPH---hemoprotein reductase] (MNXM728239) + O2 (MNXM735438) + (S)-N-methylcoclaurine (MNXM934)
Not balanced or not checked.
Compounds:
- (S)-3'-hydroxy-N-methylcoclaurine (MNXM1452; chebi:58010), C18H22NO4, charge 1, SMILES COC1=CC2=C(C=C1O)[C@H](CC1=CC=C(O)C(O)=C1)[NH+](C)CC2
- [Oxidized NADPH---hemoprotein reductase] (MNXM729103; keggC:C03161)
- H2O (WATER; mnx:WATER), H2O, charge 0, SMILES [H]O[H]
- [Reduced NADPH---hemoprotein reductase] (MNXM728239; keggC:C03024)
- O2 (MNXM735438; chebi:15379), O2, charge 0, SMILES O=O
- (S)-N-methylcoclaurine (MNXM934; chebi:57993), C18H22NO3, charge 1, SMILES COC1=CC2=C(C=C1O)[C@H](CC1=CC=C(O)C=C1)[NH+](C)CC2

The same reaction in each source database:
- KEGG: (S)-N-Methylcoclaurine + [Reduced NADPH---hemoprotein reductase] + Oxygen <=> 3'-Hydroxy-N-methyl-(S)-coclaurine + [Oxidized NADPH---hemoprotein reductase] + H2O

Names: (S)-N-methylcoclaurine,[reduced NADPH---hemoprotein reductase]:oxygen oxidoreductase (3'-hydroxylating); N-methylcoclaurine 3'-monooxygenase
EC numbers: 1.14.14.102 (N-methylcoclaurine 3'-monooxygenase)
Source identifiers: KEGG R05732
MetaNetX MNXR149295
